Li2008 - Caulobacter Cell Cycle (BioModels BIOMD0000000718)

Organism: Caulobacter vibrioides
Publication: PMID 18225942, doi:10.1371/journal.pcbi.0040009

This a model from the article:
A Quantitative Study of the Division Cycle of Caulobacter crescentus Stalked Cells.
Shenghua Li, Paul Brazhnik, Bruno Sobral, John J. Tyson PLoS Comput Biol 2008 Jan 25:4(1): e9 18225942 ,
Abstract:
Progression of a cell through the division cycle is tightly controlled at different steps to ensure the integrity of genome replication and partitioning to daughter cells. From published experimental evidence, we propose a molecular mechanism for control of the cell division cycle in Caulobacter crescentus. The mechanism, which is based on the synthesis and degradation of three ‘‘master regulator’’ proteins (CtrA, GcrA, and DnaA), is converted into a quantitative model, in order to study the temporal dynamics of these and other cell cycle proteins. The model accounts for important details of the physiology, biochemistry, and genetics of cell cycle control in stalked C. crescentus cell. It reproduces protein time courses in wild-type cells, mimics correctly the phenotypes of many mutant strains, and predicts the phenotypes of currently uncharacterized mutants. Since many of the proteins involved in regulating the cell cycle of C. crescentus are conserved among many genera of a-proteobacteria, the proposed mechanism may be applicable to other species of importance in agriculture and medicine.

Compartments: Caulobacter (size 1) 

Species
- CtrA: initial 0.11; UniProt P0CAW8 ctrA
- GcrA: initial 0.78; UniProt A0A0H3C9J4
- DnaA: initial 0.6; UniProt P0CAU4 dnaA
- Fts: initial 0.29; UniProt A0A0V2FFD6; UniProt A0A0V2FFH3
- Zring: initial 1; GO:0043226
- DivK: initial 0.66; UniProt Q45976
- DivK_P: initial 0.34; UniProt Q45976
- I: initial 0.11
- CcrM: initial 0.5; UniProt P0CAW2 ccrMIM
- hcori: initial 1
- hctrA: initial 0
- hccrM: initial 0
- hfts: initial 0
- Ini: initial 0; GO:0006270
- Elong: initial 0.05; GO:0022616
- DNA: initial 1.05; NCIT:C449

Reactions
1. reaction: (nothing) => CtrA
   modifiers: CtrA, hctrA (raises the rate)
   rate = Caulobacter * function_1(ks_CtrA_P2, CtrA, Ja_CtrA_CtrA, hctrA)
2. reaction_1: (nothing) => CtrA
   modifiers: CtrA, hctrA (raises the rate), GcrA (raises the rate)
   rate = Caulobacter * function_2(ks_CtrA_P1, Ji_CtrA_CtrA, CtrA, hctrA, GcrA)
3. reaction_2: CtrA => (nothing)
   rate = Caulobacter * kd_CtrA1 * CtrA
4. reaction_3: CtrA => (nothing)
   modifiers: DivK_P (raises the rate), CtrA
   rate = Caulobacter * function_1(kd_CtrA2, DivK_P, Jd_CtrA_Divk_P, CtrA)
5. reaction_4: (nothing) => GcrA
   modifiers: CtrA (lowers the rate), DnaA (raises the rate)
   rate = Caulobacter * function_4(ks_GcrA, Ji_GcrA_CtrA, CtrA, DnaA)
6. reaction_5: GcrA => (nothing)
   modifiers: CtrA, DnaA
   rate = Caulobacter * kd_GcrA * GcrA
7. reaction_6: (nothing) => DnaA
   modifiers: GcrA, CtrA, hcori
   rate = Caulobacter * function_5(ks_DnaA, Ji_DnaA_GcrA, GcrA, CtrA, Ja_DnaA_CtrA, hcori)
8. reaction_7: DnaA => (nothing)
   rate = Caulobacter * kd_DnaA * DnaA
9. reaction_8: (nothing) => Fts
   modifiers: CtrA (raises the rate), hfts (raises the rate)
   rate = Caulobacter * function_6(ks_Fts, CtrA, hfts)
10. reaction_9: Fts => (nothing)
   rate = Caulobacter * kd_Fts * Fts
11. reaction_10: (nothing) => Zring
   rate = Caulobacter * function_7(kzring_open, Zring, Ja_open)
12. reaction_11: Zring => (nothing)
   rate = Caulobacter * function_8(kzring_closed1, Zring, Ja_closed)
13. reaction_12: Zring => (nothing)
   modifier: Fts (raises the rate)
   rate = Caulobacter * function_9(kzring_closed2, Fts, JZring_Fts, Zring, Ja_closed)
14. reaction_13: (nothing) => DivK
   modifier: CtrA (raises the rate)
   rate = Caulobacter * function_10(ks_DivK, CtrA)
15. reaction_14: DivK_P => DivK
   rate = Caulobacter * ktrans_DivK_P * DivK_P
16. reaction_15: DivK => DivK_P
   modifier: Zring
   rate = Caulobacter * function_11(ktrans_DivK, DivK, Zring)
17. reaction_16: DivK => (nothing)
   rate = Caulobacter * kd_DivK * DivK
18. reaction_17: DivK_P => (nothing)
   modifier: DivK (raises the rate)
   rate = Caulobacter * function_10(kd_Divk_P, DivK)
19. reaction_18: (nothing) => I
   modifiers: CtrA (raises the rate), hccrM (raises the rate)
   rate = Caulobacter * function_6(ks_I, CtrA, hccrM)
20. reaction_19: I => (nothing)
   rate = Caulobacter * kd_I * I
21. reaction_20: (nothing) => CcrM
   modifier: I (raises the rate)
   rate = Caulobacter * function_10(ks_CcrM, I)
22. reaction_21: CcrM => (nothing)
   rate = Caulobacter * kd_CcrM * CcrM
23. reaction_22: hcori => (nothing)
   modifier: CcrM (raises the rate)
   rate = Caulobacter * function_12(km_cori, CcrM, Jm_cori, hcori)
24. reaction_23: hctrA => (nothing)
   modifier: CcrM (raises the rate)
   rate = Caulobacter * function_12(km_ctrA, CcrM, Jm_ctrA, hctrA)
25. reaction_24: hccrM => (nothing)
   modifier: CcrM (raises the rate)
   rate = Caulobacter * function_12(km_ccrM, CcrM, Jm_ccrM, hccrM)
26. reaction_25: hfts => (nothing)
   modifier: CcrM (raises the rate)
   rate = Caulobacter * function_12(km_fts, CcrM, Jm_fts, hfts)
27. reaction_26: (nothing) => Ini
   modifiers: DnaA (raises the rate), GcrA (raises the rate), CtrA (lowers the rate), hcori (lowers the rate)
   rate = Caulobacter * function_13(ka_Ini, DnaA, thetaDnaA, GcrA, thetaGcrA, CtrA, thetaCtrA, hcori, thetacori)
28. reaction_27: (nothing) => Elong
   modifier: Elong
   rate = Caulobacter * function_14(kelong, Elong, Pelong, Count)
29. reaction_28: (nothing) => DNA
   modifier: Elong (raises the rate)
   rate = Caulobacter * function_14(kelong, Elong, Pelong, Count)

Functions
- function_2(k, J, S, M1, M2) = k * J^2 / (J^2 + S^2) * M1 * M2
- function_1(k, S, J, M1) = k * S^2 / (J^2 + S^2) * M1
- function_4(k, J, S, M1) = k * J^2 / (J^2 + S^2) * M1
- function_5(k, J1, M1, M2, J2, M3) = k * J1^2 / (J1^2 + M1^2) * M2^2 / (J2^2 + M2^2) * (2 - M3)
- function_6(k, M1, M2) = k * M1 * M2
- function_7(k, P, J) = k * (1 - P) / (J + 1 - P)
- function_8(k, P, J) = k * P / (J + P)
- function_9(k, M, J2, P, J1) = k * (M / J2)^4 * P / (J1 + P)
- function_10(k, M) = k * M
- function_11(k, S, M) = k * S * (1 - M)
- function_12(k, M, J, S) = k * M^4 / (J^4 + M^4) * S
- function_13(k, m1, Theta1, M2, Theta2, M3, Theta3, M4, Theta4) = k * (m1 / Theta1)^4 * (M2 / Theta2)^4 / (1 + (m1 / Theta1)^4 + (M2 / Theta2)^4 + (M3 / Theta3)^4 + M4 / Theta4)
- function_14(k, M, P, C) = k * M^4 / (M^4 + P^4) * C

Parameters
ks_CtrA_P1 (ks,CtrA-P1) = 0.0083 1/min; ks_CtrA_P2 (ks,CtrA-P2) = 0.073 1/min; kd_CtrA1 (kd,CtrA1) = 0.002 1/min; kd_CtrA2 (kd,CtrA2) = 0.15 1/min; ks_GcrA (ks,GcrA) = 0.045 1/min; kd_GcrA (kd,GcrA) = 0.022 1/min; ks_DnaA (ks,DnaA) = 0.0165 1/min; kd_DnaA (kd,DnaA) = 0.007 1/min; ks_Fts (ks,Fts) = 0.063 1/min; kd_Fts (kd,Fts) = 0.035 1/min; kzring_open (kzring,open) = 0.8 1/min; kzring_closed1 (kzring,closed1) = 0.0001 1/min
kzring_closed2 (kzring,closed2) = 0.6 1/min; ks_DivK (ks,DivK) = 0.0054 1/min; kd_DivK (kd,DivK) = 0.002 1/min; kd_Divk_P (kd,Divk_P) = 0.002 1/min; ks_I (ks,I) = 0.08 1/min; kd_I (kd,I) = 0.04 1/min; ks_CcrM (ks,CcrM) = 0.072 1/min; kd_CcrM (kd,CcrM) = 0.07 1/min; km_cori (km,cori) = 0.4 1/min; km_ctrA (km,ctrA) = 0.4 1/min; km_ccrM (km,ccrM) = 0.4 1/min; km_fts (km,fts) = 0.4 1/min
ka_Ini (ka,Ini) = 0.01 1/min; kelong = 0.006 1/min; ktrans_DivK (ktrans,DivK) = 0.5 1/min; ktrans_DivK_P (ktrans,DivK_P) = 0.0295 1/min; Ji_CtrA_CtrA (Ji,CtrA-CtrA) = 0.4 1; JZring_Fts (JZring-Fts) = 0.78 1; Jm_fts (Jm,fts) = 0.95 1; thetacori = 0.0002 1; Ja_CtrA_CtrA (Ja,CtrA-CtrA) = 0.45 1; Ja_DnaA_CtrA (Ja,DnaA-CtrA) = 0.3 1; Jm_cori (Jm,cori) = 0.95 1; thetaCtrA = 0.2 1
Jd_CtrA_Divk_P (Jd,CtrA-Divk_P) = 0.55 1; Ja_open (Ja,open) = 0.01 1; Jm_ctrA (Jm,ctrA) = 0.95 1; thetaGcrA = 0.45 1; Ji_GcrA_CtrA (Ji,GcrA-CtrA) = 0.2 1; Ja_closed (Ja,closed) = 0.1 1; Jm_ccrM (Jm,ccrM) = 0.95 1; thetaDnaA = 0.6 1; Pelong = 0.05 1; PccrM = 0.2 1; PctrA = 0.375 1; Pfts = 0.625 1
Ji_DnaA_GcrA (Ji,DnaA-GcrA) = 0.5 1; Count = 2 1

Events
- Pelong threshold: when Elong = Pelong, set hcori = 1
- PctrA threshold: when Elong = PctrA, set hctrA = 1
- PccrM treshold: when Elong = PccrM, set hccrM = 1
- Pfts treshold: when Elong = Pfts, set hfts = 1
- Ini reset: when Ini > 0.05, set Ini = 0
- Elong reset by Ini: when Ini = 0.05, set Elong = Elong + Count * 0.05
- Elong reset by Count: when Elong >= Count / 2, set Elong = 0
- DNA reset by Ini: when Ini = 0.05, set DNA = DNA + Count * 0.05
- DNA reset by Z-ring: when Zring < 0.11, set DNA = DNA / 2
- Count assignment by Ini: when Ini >= 0.05, set Count = Count * 2
- Count reset by Z-ring: when Zring < 0.11, set Count = Count / 2